Reaction: versiconal hydro-lyase (versicolorin-B forming)
KEGG reaction R10402

## Equation
Versiconal <=> Versicolorin B + H2O

## Compounds
* H2O (C00001, H2O)
* Versiconal (C20507, C18H14O8)
* Versicolorin B (C20575, C18H12O7)

## Substrate-product pairs
* Versiconal / Versicolorin B (RC03146)

## Pathways
* Aflatoxin biosynthesis (map00254)
* Metabolic pathways (map01100)
* Biosynthesis of secondary metabolites (map01110)

## Modules
* Aflatoxin biosynthesis, malonyl-CoA => aflatoxin B1 (M00937)

## Enzymes
* versicolorin B synthase (EC 4.2.1.143)

## Orthologs
* 5'-oxoaverantin cyclase / versicolorin B synthase (VBS, K17646)

## Cross-references
* RHEA: 33862
